Biosynthesis of nisin J in Staphylococcus capitis

Organism: Staphylococcus capitis (NCBI taxon 29388)
Biosynthetic class: ribosomal, RiPP (RiPP type Lanthipeptide)
Locus: MN602039.1, positions 22148-31905
Annotation: completeness unknown, quality questionable.

Compounds
nisin J

Genes, in cluster order
QGN18861.1 (235 aa, + strand): nsjF lantibiotic protection ABC transporter ATP-binding. predicted role: transport
QGN18862.1 (248 aa, + strand): nsjE ABC2 membrane superfamily
QGN18863.1 (245 aa, + strand): nsjG lantibiotic protection, ABC transporter
J26 (QGN18864.1; 971 aa, + strand): nsjB lantibiotic dehydratase. predicted role: biosynthetic; domains Lant_dehydr_N, Lanthipeptide_LanB_RRE, Lant_dehydr_C
J27 (QGN18865.1; 516 aa, + strand): nsjT ABC transporter ATP-binding protein. predicted role: transport
J28 (QGN18866.1; 409 aa, + strand): nsjC Lanthionine synthetase C-like protein. predicted role: biosynthetic; domains LANC_like
J29 (QGN18867.1; 60 aa, + strand): Nisin J. predicted role: biosynthetic, additional; domains TIGR03731, mature_a
J30 (QGN18868.1; 446 aa, + strand): nsjP S8 family serine protease. predicted role: biosynthetic, additional; domains Peptidase_S8

References: PMID 31740495